Organism: Escherichia coli K-12 MG1655
Source: CoryneRegNet 7

Repressed targets (8):
Operon starting at b1575
  - dicB (b1575), cell division inhibition protein DicB: experimental (RegulonDB)
  - ydfE (b1577), pseudo: experimental (RegulonDB)
  - intQ (b1579), pseudo: experimental (RegulonDB)
  - ydfD (b1576), lysis protein: experimental (RegulonDB)
  - insD-7 (b1578), pseudo: experimental (RegulonDB)
Operon starting at b1569
  - dicC (b1569), putative DNA-binding transcriptional regulator DicC: site TTGTTAGTTATGACTAACAA, experimental (RegulonDB)
  - ydfW (b1567), protein YdfW: experimental (RegulonDB)
  - ydfX (b1568), protein YdfX: experimental (RegulonDB)

Regulon: dicA regulon
Regulator gene: b1570, DNA-binding transcriptional dual regulator DicA
